Reaction: 2 H+ + 2 NADPH + 2,5-Diaziridinyl-3-(hydroxymethyl)-6-methyl-1,4-benzoquinone <-> 2 NADP+ + 2,5-Diaziridinyl-3-(hydroxymethyl)-6-methyl-hydroquinone (SABIO-RK)
MetaNetX Reaction: MNXR129903

Rattus norvegicus: thioredoxin-disulfide reductase (EC 1.8.1.9), Txnrd1 (O89049). Source: Interactions of quinones with thioredoxin reductase: a challenge to the antioxidant role of the mammalian selenoprotein (PMID 14604985).
  H+ + NADPH + 2,5-Diaziridinyl-3-(hydroxymethyl)-6-methyl-1,4-benzoquinone => NADP+ + 2,5-Diaziridinyl-3-(hydroxymethyl)-6-methyl-hydroquinone; rate law Ping Pong; recombinant; pH 7, 25 °C; kcat/Km(2,5-Diaziridinyl-3-(hydroxymethyl)-6-methyl-1,4-benzoquinone) 1000 ± 100 M^-1 s^-1, concentration(2,5-Diaziridinyl-3-(hydroxymethyl)-6-methyl-1,4-benzoquinone) 0 to 5e-05 M, kcat 0.13 ± 0.02 s^-1